allyl sulfide
organism not stated, Comparative Toxicogenomics Database, MeSH C038491

Allyl sulfide results in decreased activity of protein:
- CYP2E1 (PMID 12060674)

Allyl sulfide results in increased activity of protein:
- NR1I3 (PMID 22429928)

Interactions in context:
- allyl sulfide binds to and results in increased activity of NR1I3 protein (PMID 15833929)
